microRNA 652
KEGG ortholog K17140
Symbol: MIR652

Functional classification
* KEGG Orthology (KO) > Brite Hierarchies > Protein families: signaling and cellular processes > Exosome
* KEGG Orthology (KO) > Brite Hierarchies > RNA family > Non-coding RNAs
* Exosome > Exosomal RNA > Exosomal RNA of saliva
* Non-coding RNAs > Small non-coding RNA > Micro RNA

Genes in model organisms
* Homo sapiens (human): MIR652
* Mus musculus (house mouse): Mir652
* Rattus norvegicus (rat): Mir652

References
* Roderburg C et al. Micro-RNA profiling in human serum reveals compartment-specific roles of miR-571 and miR-652 in liver cirrhosis. PLoS One 7:e32999 (2012) PMID:22412969
